Protein complexes predicted from mass spectrometry experiments, hu.MAP 3.0, confidence level 1 of 6 (1 is the highest)
Organism: Homo sapiens

Complex 02280.1: CHCHD2P9, RPL39, PRPF38B, LUC7L
Complex 02281.1: YLPM1, ZNF638, RBM12B, PPHLN1, NCOA5
Complex 02282.1: RYK, ADGRA3, RAET1E, SECTM1, ADGRA2, ULBP2
Complex 02283.1: DEF8, NLRP7, PLCB1
Complex 02284.1: PAFAH1B1, PAFAH1B2
Complex 02285.1: BCL10, BIRC3, MALT1
Complex 02286.1: CST8, C1orf146
Complex 02287.1: CCL22, KDM4A, SEPHS2
Complex 02288.1: AIRE, CSTB, CTSH
Complex 02289.1: MCM2, MMS22L
Complex 02290.1: CHCHD1, NAP1L5, OR51M1
Complex 02291.1: AHCYL1, PIP4K2A, PIP4K2B, GRM3, NOLC1, PLCD3, PNISR
Complex 02292.1: SSNA1, S100A4
Complex 02293.1: CACNA1D, CHAF1B
Complex 02294.1: MSRB3, SNX21, EIF2A
Complex 02295.1: NMB, RNF123, UBAC1
Complex 02296.1: LDLRAP1, NLN
Complex 02297.1: ARHGEF11, CTPS1, TIGD3, CTPS2
Complex 02298.1: NDUFB2, DNAJC30
Complex 02299.1: SSNA1, S100A4, POU4F3
Complex 02300.1: ANXA5, OR1M1
Complex 02301.1: TOP3B, FXR1, FMR1, MITD1, TDRD3
Complex 02302.1: METTL21C, BPIFC
Complex 02303.1: ZBBX, KIAA0232
Complex 02304.1: RASEF, RABL2B
Complex 02305.1: CHMP4C, AUNIP, BCS1L
Complex 02306.1: YRDC, SPIN2B, XPNPEP1
Complex 02307.1: HOGA1, FNDC11
Complex 02308.1: TRIM26, PYHIN1
Complex 02309.1: ADNP2, RASL11A
Complex 02310.1: PPP1R12B, ASB1
Complex 02311.1: PRKN, SRSF8
Complex 02312.1: HEXA, HEXB
Complex 02313.1: FAM47A, LAIR1
Complex 02314.1: MPHOSPH10, RPF2
Complex 02315.1: IDH3B, IDH3A, IDH3G, GDF3
Complex 02316.1: SPSB1, TTC1
Complex 02317.1: DEAF1, CEP55, BSPRY
Complex 02318.1: KCNA4, ZNF362
Complex 02319.1: PNLIP, PNLIPRP2
